Subunit: TMEM147
Organism: Homo sapiens

Complexes listed under this subunit:
- BOS complex, NOMO1 variant: NOMO1, NCLN, TMEM147 [ComplexPortal; PMID 14755292, 36261522, 32820719]
- BOS complex, NOMO3 variant: NOMO3, NCLN, TMEM147 [ComplexPortal; PMID 14755292, 36261522, 32820719]
- BOS complex, NOMO2 variant: NOMO2, NCLN, TMEM147 [ComplexPortal, PDB; PMID 14755292, 36261522, 32820719; PDB:9c7u]